Protein: Zfpm2 (zinc finger protein, multitype 2)
Species: Mus musculus
Database: PhosphoSitePlus regulatory sites
Protein type: C2H2-type zinc finger protein; Nuclear receptor co-regulator
UniProt: Q8CCH7

Modified sites with a known effect (4):
- K324 sumoylation: LNSHSGVkMEEFLPP | function: molecular association, regulation | process: transcription, induced | protein binding: GATA4 (disrupted) | note: desumoylation induces repression | PMID 23226341
- K471 sumoylation: NFSYTKIkSEPSSPR | function: molecular association, regulation | process: transcription, induced | protein binding: GATA4 (disrupted) | note: desumoylation induces repression | PMID 23226341
- K915 sumoylation: SFERNMIkCEKNGNP | function: molecular association, regulation | process: transcription, induced | protein binding: GATA4 (disrupted) | note: desumoylation induces repression | PMID 23226341
- K955 sumoylation: AAQLIATkEENKHLF | function: molecular association, regulation | process: transcription, induced | protein binding: GATA4 (disrupted) | note: desumoylation induces repression | PMID 23226341
